A lipid-related gene of Danio rerio (LIPID MAPS Proteome Database).

Similarity: Belongs to the calycin superfamily. Fatty-acid binding protein (FABP) family.
GO function: lipid binding (IEA); transporter activity (IEA)
Domains: Calycin; Calycin-like; Cytosolic fatty-acid binding; Lipocalin/cytosolic fatty-acid binding domain

The entry described above is crabp1b, cellular retinoic acid binding protein 1b (Danio rerio).